EC 3.2.1.4: cellulase (BRENDA) (part 5 of 49)
Reaction: endohydrolysis of (1->4)-beta-D-glucosidic linkages in cellulose, lichenin and cereal beta-D-glucans

Reaction and mechanism:
- cellohexaose + H2O = 2 cellotriose (proposed mechanism of action of inverting glycoside hydrolases and structures of catalytic residues, overview. The catalytic base is Asp392, catalytic acid residue is Asp252); Cellulomonas fimi [Cockburn 2010]

Natural substrates and products:
- Bgl7A can effectively hydrolyze beta-1,4 bonds and some beta-1,3 linkages in beta-glucan. Belonging to the group of non-specific endoglucanase, Bgl7A can hydrolyze not only beta-glucan and cellulose but also laminarin and oat spelt xylan; Bispora sp. MEY-1 [Luo 2010]
- Cel9A presents both exo- and endo-cellulase activities, reaction mode, existence of an active conformer prior to ligand binding, overview; Thermobifida fusca [Batista 2011]
- EBI-244 is active on a range of high molecular weight carbohydrate substrates containing beta-1,4-linked glucose, including carboxymethyl cellulose, Avicel, and filter paper, it is active toward 4-nitrophenyl-cellobioside but inactive toward 4-nitrophenyl-glucoside; Desulfurococcaceae archaeon EBI-244 [Graham 2011]
- among the processings of medicinal and aromatic plants, distillation waste of Cymbopogon winterianus, and bioprocessings of Artemisia annua (an industrial pharmaceutically important plant and source of artemisnin, an antimalarial compound) are selected on the basis of their capability to support higher levels of production of total cellulases, whereas garden waste, primarily consisting of Cynodon dactylon, is considered as the control, representing other lignocellulosic waste. Marc of Artemisia annua, a waste produced in huge amounts after the processing of the Artemisia annua herb, is found to be the suitable substrate for this fungus for maximizing the production of all three constituents of cellulase; Trichoderma harzianum, Trichoderma reesei, Trichoderma virens, Trichoderma citrinoviride, Trichoderma strictipile [Chandra 2009]
- beta-1,4-endoglucanases show activities of the cleavage of the cellulose backbone due to an endocleavage. Oligosaccharides of different lengths as well as cellobiose and glucose are formed; Pseudomonas putida [Hilterhaus 2008]
- effect of carbon source on enzyme activity; Penicillium brasilianum, Penicillium brasilianum IBT 20888 [Jorgensen 2006]
- enzyme is essential for growth and development of potato cyst nematodes; Solanum lycopersicum [Karczmarek 2008]
- possible role of the enzyme in the softening of pericarp tissue and in the liquefaction of locules that takes place during ripening. Cel1 EGase responds to pathogen infection and supports a relationship between EGases, plant defense responses and fruit ripening. mRNA abundance is down-regulated in response to fungal infection. It is rapidly reduced 1 day after pathagen infection and completely suppressed 4 days after infection; Solanum lycopersicum, Solanum lycopersicum Mill. [Real 2004]
- the enzyme shows multisubstrate specificity, showing significantly higher activity with lichenan and beta-glucan and lower activity with laminarin, hydroxyethylcellulose, and steam exploded bagasse; Bacillus subtilis, Bacillus subtilis AS3 [Deka 2011]
- the fungal enzyme binds specifically to cyst wall cellulose of Acanthamoeba ssp., which causes keratitis in human cornea, overview; Trichoderma reesei [Derda 2009]
- the organism possesses carboxymethyl cellulase and cellulase activities, overview; Bacillus sp. (in: Bacteria), Geobacillus sp., Bacillus sp. (in: Bacteria) DUSELR13, Geobacillus sp. WSUCFI [Rastogi 2010]
- carboxymethyl cellulose + H2O -> ?; Bacillus sp. (in: Bacteria), Geobacillus sp., Bacillus sp. (in: Bacteria) DUSELR13, Geobacillus sp. WSUCFI, Talaromyces pinophilus, Talaromyces pinophilus CF-2612, Cellulomonas fimi [Rastogi 2010, Hideno 2011, Cockburn 2011]
- cellulose + H2O -> ?; Marinobacter sp., Marinobacter sp. MSI032, Trichoderma reesei, Bacillus subtilis, Bacillus subtilis LN, Cellulomonas fimi, Brevibacillus sp., Brevibacillus sp. JXL, Bacillus sp. (in: Bacteria), Geobacillus sp., Bacillus sp. (in: Bacteria) DUSELR13, Geobacillus sp. WSUCFI, Talaromyces pinophilus, Talaromyces pinophilus CF-2612 [Shanmughapriya 2009, Derda 2009, Li 2009, Cockburn 2010, Liang 2009, Beckham 2010, Rastogi 2010, Hideno 2011]
- cellulose + H2O -> cellobiose + ?; Reticulitermes speratus [Shimada 2010]
- cellulose + H2O -> cellobiose + ? (the secreted protein enables Sulfolobus solfataricus to use cellulose as an external carbon source); Saccharolobus solfataricus, Saccharolobus solfataricus P2 [Huang 2005a]
- cellulose + H2O -> cellooligosaccharide; Pyrococcus horikoshii [Kim 2008a]
- cellulose + H2O -> cellooligosaccharide (enzyme plays an important role in the carbon cycle); Thermothelomyces heterothallicus, Thermothelomyces heterothallicus D-14 [Sen 1982]
- cellulose + H2O -> cellooligosaccharide (in bean the 9.5 cellulase appears to function in the shedding of various organs such as fruits, flowers, and leaves. The acid cellulases function in loosening the cellulose fibrils of the cell wall to allow expansion and growth); Phaseolus vulgaris [Durbin 1988]
- cellulose + H2O -> cellooligosaccharide (induced by carboxymethylcellulose, non-constitutive synthesis); Thermomyces lanuginosus [Olutiola 1982]
- cellulose + H2O -> cellooligosaccharide (inducible enzyme); Sporocytophaga myxococcoides [Goksoyr 1988]
- cellulose + H2O -> cellooligosaccharide (the enzyme plays an important role in maintaining the carbon balance in nature); Aspergillus niger [Okada 1988]
- cellulose + H2O; comment, then products: enzyme is involved in degradation of cellulose cellooligosaccharide; Sporotrichum pulverulentum [Eriksson 1988]
- crystalline cellulose + H2O -> ? (as natural substrate for CEL9C1); Solanum lycopersicum [Karczmarek 2008]
- noncrystalline cellulose + H2O -> ? (as natural substrate for CEL7); Solanum lycopersicum [Karczmarek 2008]
- xyloglucan + H2O -> ? (as natural substrate in CEL7); Solanum lycopersicum [Karczmarek 2008]

Substrates and products:
- Arg78 participates in catalysis; Thermobifida fusca [Andre 2003]
- CcCel6C exhibits high cellobiohydrolase activity; Coprinopsis cinerea [Liu 2010]
- Cel7B has greater activity than the endoglucanases Cel45A and Cel7A against crystalline cellulose, whereas in the case of amorphous substrate the order is reversed; Melanocarpus albomyces [Szijarto 2008]
- Cel9A does not cleave xylan; Cytophaga hutchinsonii [Louime 2007]
- EglA hydrolyzes shorter cellodextrins (DP <5) as well as the amorphous portions of polysaccharides which contain only beta-1,4 bonds such as carboxymethyl cellulose, microcrystalline cellulose, Whatman paper, and cotton linter. Kinetics studies with cellooliogsaccharides and p-nitrophenyl-cellooligosaccharides indicated that the enzyme had three glucose binding subsites (-I, -II, and -III) for the nonreducing end and two glucose binding subsites (+I and +II) for the reducing end from the scissile glycosidic linkage. No activity is detected on solely beta-1,3-linked oligosaccharides or polysaccharides; Pyrococcus furiosus [Bauer 1999]
- Rucel5B is active towards carboxymethyl cellulose, barley glucan, lichenan, pNPC, PASC, avicel and Whatman NO.1 filter paper, but not active towards laminarin, beta-1,6-glucan and birchwood xylan; uncultured rumen bacterium [Bao 2011]
- Umcel9y-1 is an efficient endoglucanase and also exhibits high activities of exoglucanase and transglycosylation. The transglycosylation products of Umcel9y-1 including sophorose, laminaribiose, and gentiobiose, and transglycosylation are detected under all activated conditions. The decreasing order of catalytic efficiency for polysaccharides, cellooligosaccharides, and aryl-beta-glycosides is p-nitrophenyl-D-cellobioside, barley glucan, cellopentaose, cellotetraose, cellotriose, hydroxyethylcellulose, cellohexaose, laminarin, and carboxymethylcellulose, respectively; uncultured bacterium [Zhou 2016]
- Xf818 carries out transglycosylation. The enzyme is unable to hydrolyse alpha-cellulose and laminarin (a beta-1,3 linked glucan); Xylella fastidiosa [Wulff 2006]
- amino acids E209 and E319 act as proton donor and nucleophile in substrate catalytic domain; Phanerodontia chrysosporium [Huy 2016a]
- beta-1,3-linkages, alpha-1,6-linkages and beta-1,6-linkages are also susceptible to hydrolysis; Talaromyces funiculosus [Sahasrabudhe 1987]
- bioconversion of the pretreated Arundo donax lignocellulosic biomass by wild-type and mutant enzymes; Streptomyces sp. G12 [Cecchini 2018]
- carboxymethyl cellulose sodium salt is a better substrate than insoluble cellulose substrate such as Avicel (0 U/mg), SIGMACELL cellulose (0 U/mg), and CM cellulose; Cryptococcus sp. S-2 [Thongekkaew 2008]
- cellobiose and xylan are no substrates; Caecomyces sp. CR4 [Matsui 2008]
- cellulase preparations that perform best on hardwood also show superior performance on the softwood substrates; Penicillium sp., Trichoderma sp. [Berlin 2006]
- distribution of cellulase between the residual substrate and supernatant during the course of enzymatic hydrolysis of steam-exploded wheat straw; Penicillium decumbens, Penicillium decumbens JUA10 [Xu 2007]
- endo-beta-1,4-glucanase EG27 shows no activity with p-nitrophenyl-beta-D-cellobiose, salicin and starch; Ampullaria crossean [Li 2005]
- endo-beta-1,4-glucanase EG45 shows no activity with p-nitrophenyl-beta-D-cellobiose, salicin and starch; Ampullaria crossean [Li 2005]
- enzymatic deinking experiments, the ink removal rate in samples treated with the catalytic module is only slightly higher (about 8%), than that of untreated controls, whereas that of the EG1-treated samples is 100% higher. Bio-stoning of denim with EG1-CM results in increases of 48% and 40% in weight loss and indigo dye removal, respectively compared with untreated controls. These increases are considerably lower than the corresponding values of 219% and 133% obtained when samples are treated with EG1; Volvariella volvacea [Wu 2007]
- enzyme displays both beta-glucosidase, EC 3.2.1.21, and cellulase activities; Bacillus pumilus, Bacillus pumilus S124A [Balasubramanian 2014]
- enzyme displays broad substrate specificity and exhibits high activity on substrates containing beta-1,4-glycosidic bonds and beta-1,3-glycosidic bonds such as barley beta-glucan, laminarin, lichenan, carboxymethyl cellulose, carob bean gum, and birchwood xylan; Rasamsonia emersonii [Wang 2014]
- enzyme displays highest specific activity against beta-1,4-glycosidic bonds of various linear glucan polysaccharides. Poor or no substrates: avicel, pachyman, laminarin, starch; uncultured bacterium [Leis 2015]
- enzyme displays weak activity on weak on locust bean galactomannan, avicel, and filter paper; Aspergillus fischeri, Aspergillus fischeri P1 [Liu 2015]
- enzyme does not release reducing sugars from Avicel microcrystalline cellulose, cellobiose, polygalacturonate, locust bean gum, xylan, Rhizobium leguminosarum bv. trifolii acidic heteropolysaccharide EPS types I, II, or III, or Sinorhizobium meliloti succinoglycan exopolysaccharide. Enzyme has a high substrate specificity for noncrystalline cellulose; Rhizobium leguminosarum bv. trifolii, Rhizobium leguminosarum bv. trifolii ANU843 [Robledo 2008]
- enzyme exhibits both endoglucanase and xylanase activites, reactions of EC 3.2.1.4 and 3.2.1.8, respectively; Thermothielavioides terrestris [Kvesitadze 1995]
- enzyme hydrolyzes soluble cellulose substrates containing beta-1,4-linkages, such as carboxylmethyl cellulose and konjac glucomannan, but has no exoglucanase and beta-glucosidase activities; Bacillus sp. (in: Bacteria), Bacillus sp. (in: Bacteria) BG-CS10 [Zhang 2012]
- enzyme is most active against lichenan and beta-glucans and lesser active toward filter paper, carboxymethyl cellulose, and phosphoric acid-swollen cellulose; Neurospora crassa, Neurospora crassa DSM 1257 [Kadowaki 2015]
- enzyme is strictly specific for the beta-1,4-glucoside linkage exhibiting activity toward barley beta-glucan, lichenan, and carboxymethyl cellulose sodium salt, but not toward laminarin (1,3-beta-glucan), birchwood xylan, avicel, and not toward 4-nitrophenyl beta-D-glucoside or 4-nitrophenyl cellobioside. Cel6C cleaves the internal glycosidic linkages of cellooligosaccharides randomly, the predominant product of polysaccharide hydrolysis is cellobiose; Humicola insolens, Humicola insolens Y1 [Xu 2015b]
- enzyme shows high endo-beta-1,4-mannanase activity versus various mannans, but low endo-beta-1,4 glucanase activity towards carboxymethylcellulose, andd negligible activity towards glucomannans; Dictyoglomus turgidum, Dictyoglomus turgidum DSM 6724 [Fusco 2018]
- final hydrolysed product produced from carboxymethyl cellulose by chimera 1 is glucose confirming both beta-1,4-endoglucanase and beta-1,4-glucosidase activities, while the products of CtGH5-F194A point mutant are cellobiose and cello-oligosaccharides. Product indentification by thin layer chromatography. Enzymatic hydrolysis of 1% w/v Sorghum stalk pretreated by 1% NaOH by mutant CtGH5-F194A with or without wild-type enzyme CtGH1, which exhibits beta-glucosidase activity. No activity of the wild-type enzyme and mutant F194A with 4-nitrophenyl beta-D-glucoside, which is a substrate of the beta-glucosidase activity of chimeric mutant CtGH1-CtGH5-F194A; Acetivibrio thermocellus [Nath 2019]
- free cellulase compared with cellulase immobilized onto Si wafers and amino-terminated surfaces, amount of glucose produced by free cellulase is about 20% higher than that obtained from immobilized cellulase; Trichoderma reesei [Tebeka 2009]
- glucanase hydrolyses beta-1,4-glycosidic bonds; Cherax destructor, Cherax destructor Clark 1936 [Allardyce 2008]
- glucanase hydrolyses mainly beta-1,4-glycosidic bonds but is also capable of significant hydrolysis of beta-1,3-glycosidic bonds; Gecarcoidea natalis, Gecarcoidea natalis Pocock 1888 [Allardyce 2008]
- he later dominance of the dimeric product suggests that the trimer is slowly converted; uncultured bacterium [Jensen 2018]
- hydrolysis of cotton; Thermothelomyces heterothallicus, Thermothelomyces heterothallicus D-14, Trichoderma viride, Thermochaetoides thermophila, Trichoderma koningii [Sen 1982, Goksoyr 1980, Wood 1978, Okada 1976]
- hydrolysis of filter paper; Thermoascus aurantiacus, Rasamsonia emersonii, Rasamsonia emersonii CBS 814.70, Thermothelomyces heterothallicus, Thermothelomyces heterothallicus D-14, Aspergillus terreus, Aspergillus terreus GN1, Trichoderma viride, Fusarium verticillioides, Bacillus cellulyticus K-12, Niallia circulans, Niallia circulans F-2, Catharanthus roseus [Shepherd 1988, Coughlan 1988b, Sen 1982, Garg 1982, Goksoyr 1980, Okada 1976, Matsumoto 1974, Lee 1999, Kim 1995, Sanwal 1999]
- hydrolysis of phosphoric-acid swollen filter paper; Rasamsonia emersonii, Rasamsonia emersonii CBS 814.70 [Coughlan 1988b]
- hydrolysis of rice and corn straws; Aspergillus glaucus, Aspergillus glaucus CCHA [Li 2018a]
- hydrolyzing internal beta-1,4-glycosidic bonds and resulting in a smear of polymers with different lengths. The hydrolytic products of tCfEG are one unit sugar less than those produced by nCfEG; Coptotermes formosanus [Zhang 2009]
- inverting glycoside hydrolases catalyze bond cleavage using a single-displacement mechanism involving the participation of two acidic amino acid residues positioned opposite each other across the active site cleft or tunnel; Cellulomonas fimi [Cockburn 2010]
- investigation of substrate specificity; Bacillus sp. (in: Bacteria), Bacillus sp. (in: Bacteria) CTP-09 [Saleem 2008]
- low hydrolytic activities, toward birchwood xylan and laminarin; Paenibacillus sp. X4 [Lee 2018]
- modular enzyme that contains a family 30 carbohydrate-binding modules, CBM, and a family 9 catalytic module at its N-terminal moiety. The CBM is extremely important not only because it mediates the binding of the enzyme to the substrate but also because it participates in the catalytic function of the enzyme or contributes to maintain the correct tertiary structure of the family 9 catalytic module for expressing enzyme activity; Acetivibrio thermocellus, Acetivibrio thermocellus CelJ [Arai 2003]
- no activity against birchwood xylan, 4-nitrophenyl cellobiose, 4-nitrophenyl beta-D-glucoside; Phialophora sp. CGMCC 3328 [Zhao 2012]
- no activity against crystalline forms of cellulose such as filter-paper or avicel and the beta-1,3-linked glucan laminarin. No activity with xylan; unidentified microorganism [Voget 2006]
- no activity against starch and Avicel. The recombinant enzyme saccharifies pre-treated wheat straw and bagasse to 3.32% and 3.2%, respectively after 6 h incubation at 85°C; Thermotoga petrophila, Thermotoga petrophila DSM 13995 [Ul Haq 2015]
- no activity on Avicel or xylan; Cellulomonas flavigena, Cellulomonas flavigena 531 [Mejia-Castillo 2008]
- no activity towards the insoluble substrates crystalline cellulose and Avicel, and against curdlan, laminarin, xyloglucan, and xylan; uncultured archaeon [Suleiman 2019]
- no activity with Avicel, cotton, laminarin, and cellobiose; Rhodococcus sp. [Zeng 2018]
- no activity with avicell, xylan, galactan, arabinan, mannan or laminarin; Rhizopus arrhizus [Murashima 2002]

References:
[Shepherd 1988] Shepherd, M.G.; Cole, A.L.; Tong, C.C. Cellulases from Thermoascus aurantiacus (1988), Methods Enzymol., 160, 300-307.
[Eriksson 1988] Eriksson, K.E.; Pettersson, B. endo-1,4-beta-Glucanases of Sporotrichum pulverulentum (1988), Methods Enzymol., 160, 368-376.
[Coughlan 1988b] Coughlan, M.P.; Moloney, A.P. Isolation of 1,4-beta-D-glucan 4-glucanohydrolase of Talaromyces emersonii (1988), Methods Enzymol., 160, 363-368.
[Durbin 1988] Durbin, M.L.; Lewis, L.N. Cellulases in Phaseolus vulgaris (1988), Methods Enzymol., 160, 342-351.
[Goksoyr 1988] Goksoyr, J. Cellulases from Sporocytophaga myxococcoides (1988), Methods Enzymol., 160, 338-342.
[Okada 1988] Okada, G. Cellulase of Aspergillus niger (1988), Methods Enzymol., 160, 259-264.
[Sahasrabudhe 1987] Sahasrabudhe, N.A.; Lachke, A.H.; Ranjekar, P.K. Characterization of the purified multifunctional cellulase component of Penicillium funiculosum (1987), Biotechnol. Lett., 9, 881-886.
[Olutiola 1982] Olutiola, P.O. Characterization of cellulase from Humicola lanuginosa (1982), Experientia, 38, 1332-1333.
[Sen 1982] Sen, S.; Abraham, T.K.; Chakrabarty, S.L. Characteristics of the cellulase produced by Myceliophthora thermophila D-14 (1982), Can. J. Microbiol., 28, 271-277.
[Garg 1982] Garg, S.K.; Neelakantan, S. Studies on the properties of cellulase enzyme from Aspergillus terreus GN1 (1982), Biotechnol. Bioeng., 24, 737-742.
[Goksoyr 1980] Goksoyr, J.; Eriksen, J. Cellulases (1980), Econ. Microbiol., 5, 283-330.
[Wood 1978] Wood, T.M.; McCrae, S.I. The cellulase of Trichoderma koningii. Purification and properties of some endoglucanase components with special reference to their action on cellulose when acting alone and in synergism with the cellobiohydrolase (1978), Biochem. J., 171, 61-72.
[Okada 1976] Okada, G. Enzymatic studies on a cellulase system of Trichoderma viride. IV. Purification and properties of a less-random type cellulase (1976), J. Biochem., 80, 913-922.
[Matsumoto 1974] Matsumoto, K.; Endo, Y.; Tamiya, N.; Kano, M.; Miyauchi, K.; Abe, J. Studies on cellulase produced by the phytopathogens. Purification and enzymatic properties of cellulase of Fusarium moniliforme (1974), J. Biochem., 76, 563-572.
[Lee 1999] Lee, T.K.; Kim, C.H. Molecular cloning and expression of an endo-beta-1,4-D-glucanase I (avicelase I) gene from Bacillus cellulolyticus K-12 and characterization of the recombinant enzyme (1999), Appl. Biochem. Biotechnol., 80, 121-125.
[Kim 1995] Kim, C.H. Characterization and substrate specificity of an endo-beta-1,4-D-glucanase I (avicelase I) from an extracellular multienzyme complex of Bacillus circulans (1995), Appl. Environ. Microbiol., 61, 959-965.
[Sanwal 1999] Sanwal, S.G.G. Purification and characterization of a cellulase from Catharanthus roseus stems (1999), Phytochemistry, 52, 7-13.
[Murashima 2002] Murashima, K.; Nishimura, T.; Nakamura, Y.; Koga, J.; Moriya, T.; Sumida, N.; Yaguchi, T.; Kono, T. Purification and characterization of new endo-1,4-beta-D-glucanases from Rhizopus oryzae (2002), Enzyme Microb. Technol., 30, 319-326.
[Arai 2003] Arai, T.; Araki, R.; Tanaka, A.; Karita, S.; Kimura, T.; Sakka, K.; Ohmiya, K. Characterization of a cellulase containing a family 30 carbohydrate-binding module (CBM) derived from Clostridium thermocellum CelJ: importance of the CBM to cellulose hydrolysis (2003), J. Bacteriol., 185, 504-512.
[Andre 2003] Andre, G.; Kanchanawong, P.; Palma, R.; Cho, H.; Deng, X.; Irwin, D.; Himmel, M.E.; Wilson, D.B.; Brady, J.W. Computational and experimental studies of the catalytic mechanism of Thermobifida fusca cellulase Cel6A (E2) (2003), Protein Eng., 16, 125-134.
[Li 2005] Li, Y.H.; Guo, R.; Yin, Q.Y.; Ding, M.; Zhang, S.L.; Xu, G.J.; Zhao, F.K. Purification and characterization of two endo-beta-1,4-glucanases from mollusca, Ampullaria crossean (2005), Acta Biochim. Biophys. Sin., 37, 702-708.
[Jorgensen 2006] Jorgensen, H.; Olsson, L. Production of cellulases by Penicillium brasilianum IBT 20888 - effect of substrate on hydrolytic performance (2006), Enzyme Microb. Technol., 38, 381-390.
[Real 2004] Real, M.D.; Company, P.; Garcia-Agustin, P.; Bennett, A.B.; Gonzalez-Bosch, C. Characterization of tomato endo-beta-1,4-glucanase Cel1 protein in fruit during ripening and after fungal infection (2004), Planta, 220, 80-86.
[Berlin 2006] Berlin, A.; Gilkes, N.; Kilburn, D.; Maximenko, V.; Bura, R.; Markov, A.; Skomarovsky, A.; Gusakov, A.; Sinitsyn, A.; Okunev, O.; Solovieva, I.; Saddler, J.N. Evaluation of cellulase preparations for hydrolysis of hardwood substrates (2006), Appl. Biochem. Biotechnol., 129-132, 528-545.
[Louime 2007] Louime, C.; Abazinge, M.; Johnson, E.; Latinwo, L.; Ikediobi, C.; Clark, A.M. Molecular cloning and biochemical characterization of a family-9 endoglucanase with an unusual structure from the gliding bacteria Cytophaga hutchinsonii (2007), Appl. Biochem. Biotechnol., 141, 127-138.
[Xu 2007] Xu, J.; Chen, H. A novel stepwise recovery strategy of cellulase adsorbed to the residual substrate after hydrolysis of steam exploded wheat straw (2007), Appl. Biochem. Biotechnol., 143, 93-100.
[Mejia-Castillo 2008] Mejia-Castillo, T.; Hidalgo-Lara, M.E.; Brieba, L.G.; Ortega-Lopez, J. Purification, characterization and modular organization of a cellulose-binding protein, CBP105, a processive beta-1,4-endoglucanase from Cellulomonas flavigena (2008), Biotechnol. Lett., 30, 681-687.
[Wulff 2006] Wulff, N.A.; Carrer, H.; Pascholati, S.F. Expression and purification of cellulase Xf818 from Xylella fastidiosa in Escherichia coli (2006), Curr. Microbiol., 53, 198-203.
[Voget 2006] Voget, S.; Steele, H.L.; Streit, W.R. Characterization of a metagenome-derived halotolerant cellulase (2006), J. Biotechnol., 126, 26-36.
[Wu 2007] Wu, S.; Ding, S.; Zhou, R.; Li, Z. Comparative characterization of a recombinant Volvariella volvacea endoglucanase I (EG1) with its truncated catalytic core (EG1-CM), and their impact on the bio-treatment of cellulose-based fabrics (2007), J. Biotechnol., 130, 364-369.
[Kim 2008a] Kim, H.W.; Mino, K.; Ishikawa, K. Crystallization and preliminary X-ray analysis of endoglucanase from Pyrococcus horikoshii (2008), Acta Crystallogr. Sect. F, 64, 1169-1171.
[Hilterhaus 2008] Hilterhaus, L.; Minow, B.; Mueller, J.; Berheide, M.; Quitmann, H.; Katzer, M.; Thum, O.; Antranikian, G.; Zeng, A.P.; Liese, A. Practical application of different enzymes immobilized on sepabeads (2008), Bioprocess Biosyst. Eng., 31, 163-171.
[Matsui 2008] Matsui, H.; Ban-Tokuda, T. Studies on carboxymethyl cellulase and xylanase activities of anaerobic fungal isolate CR4 from the bovine rumen (2008), Curr. Microbiol., 57, 615-619.
[Zhang 2009] Zhang, D.; Lax, A.R.; Raina, A.K.; Bland, J.M. Differential cellulolytic activity of native-form and C-terminal tagged-form cellulase derived from coptotermes formosanus and expressed in E. coli (2009), Insect Biochem. Mol. Biol., 39, 516-522.
[Szijarto 2008] Szijarto, N.; Siika-Aho, M.; Tenkanen, M.; Alapuranen, M.; Vehmaanperae, J.; Reczey, K.; Viikari, L. Hydrolysis of amorphous and crystalline cellulose by heterologously produced cellulases of Melanocarpus albomyces (2008), J. Biotechnol., 136, 140-147.
[Allardyce 2008] Allardyce, B.J.; Linton, S.M. Purification and characterisation of endo-beta-1,4-glucanase and laminarinase enzymes from the gecarcinid land crab Gecarcoidea natalis and the aquatic crayfish Cherax destructor (2008), J. Exp. Biol., 211, 2275-2287.
[Chandra 2009] Chandra, M.; Kalra, A.; Sharma, P.K.; Sangwan, R.S. Cellulase production by six Trichoderma spp. fermented on medicinal plant processings (2009), J. Ind. Microbiol. Biotechnol., 36, 605-609.
[Tebeka 2009] Tebeka, I.R.; Silva, A.G.; Petri, D.F. Hydrolytic activity of free and immobilized cellulase (2009), Langmuir, 25, 1582-1587.
[Karczmarek 2008] Karczmarek, A.; Fudali, S.; Lichocka, M.; Sobczak, M.; Kurek, W.; Janakowski, S.; Roosien, J.; Golinowski, W.; Bakker, J.; Goverse, A.; Helder, J. Expression of two functionally distinct plant endo-beta-1,4-glucanases is essential for the compatible interaction between potato cyst nematode and its hosts (2008), Mol. Plant Microbe Interact., 21, 791-798.
[Robledo 2008] Robledo, M.; Jimenez-Zurdo, J.I.; Velazquez, E.; Trujillo, M.E.; Zurdo-Pineiro, J.L.; Ramirez-Bahena, M.H.; Ramos, B.; Diaz-Minguez, J.M.; Dazzo, F.; Martinez-Molina, E.; Mateos, P.F. Rhizobium cellulase CelC2 is essential for primary symbiotic infection of legume host roots (2008), Proc. Natl. Acad. Sci. USA, 105, 7064-7069.
[Thongekkaew 2008] Thongekkaew, J.; Ikeda, H.; Masaki, K.; Iefuji, H. An acidic and thermostable carboxymethyl cellulase from the yeast Cryptococcus sp. S-2: purification, characterization and improvement of its recombinant enzyme production by high cell-density fermentation of Pichia pastoris (2008), Protein Expr. Purif., 60, 140-146.
[Saleem 2008] Saleem, M.; Akhtar, M.S.; Yasmin, R.; Zahid, M.; Malik, N.N.; Afzal, M.; Rajoka, M.I. Production, purification and characterization of beta-1,4-endoglucanase from a novel bacterial strain CTP-09 of a Bacillus sp (2008), Protein Pept. Lett., 15, 402-410.
[Shanmughapriya 2009] Shanmughapriya, S.; Kiran, G.S.; Selvin, J.; Thomas, T.A.; Rani, C. Optimization, purification, and characterization of extracellular mesophilic alkaline cellulase from sponge-associated Marinobacter sp. MSI032 (2009), Appl. Biochem. Biotechnol., 162, 625-640.
[Derda 2009] Derda, M.; Winiecka-Krusnell, J.; Linder, M.B.; Linder, E. Labeled Trichoderma reesei cellulase as a marker for Acanthamoeba cyst wall cellulose in infected tissues (2009), Appl. Environ. Microbiol., 75, 6827-6830.
[Luo 2010] Luo, H.; Yang, J.; Yang, P.; Li, J.; Huang, H.; Shi, P.; Bai, Y.; Wang, Y.; Fan, Y.; Yao, B. Gene cloning and expression of a new acidic family 7 endo-beta-1,3-1,4-glucanase from the acidophilic fungus Bispora sp. MEY-1 (2010), Appl. Microbiol. Biotechnol., 85, 1015-1023.
[Li 2009] Li, W.; Huan, X.; Zhou, Y.; Ma, Q.; Chen, Y. Simultaneous cloning and expression of two cellulase genes from Bacillus subtilis newly isolated from Golden Takin (Budorcas taxicolor Bedfordi) (2009), Biochem. Biophys. Res. Commun., 383, 397-400.
[Cockburn 2010] Cockburn, D.W.; Vandenende, C.; Clarke, A.J. Modulating the pH-activity profile of cellulase by substitution: replacing the general base catalyst aspartate with cysteinesulfinate in cellulase A from Cellulomonas fimi (2010), Biochemistry, 49, 2042-2050.
[Liu 2010] Liu, Y.; Yoshida, M.; Kurakata, Y.; Miyazaki, T.; Igarashi, K.; Samejima, M.; Fukuda, K.; Nishikawa, A.; Tonozuka, T. Crystal structure of a glycoside hydrolase family 6 enzyme, CcCel6C, a cellulase constitutively produced by Coprinopsis cinerea (2010), FEBS J., 277, 1532-1542.
[Liang 2009] Liang, Y.; Yesuf, J.; Schmitt, S.; Bender, K.; Bozzola, J. Study of cellulases from a newly isolated thermophilic and cellulolytic Brevibacillus sp. strain JXL (2009), J. Ind. Microbiol. Biotechnol., 36, 961-970.
[Shimada 2010] Shimada, K.; Maekawa, K. Changes in endogenous cellulase gene expression levels and reproductive characteristics of primary and secondary reproductives with colony development of the termite Reticulitermes speratus (Isoptera: Rhinotermitidae) (2010), J. Insect Physiol., 56, 1118-1124.
[Beckham 2010] Beckham, G.T.; Matthews, J.F.; Bomble, Y.J.; Bu, L.; Adney, W.S.; Himmel, M.E.; Nimlos, M.R.; Crowley, M.F. Identification of amino acids responsible for processivity in a family 1 carbohydrate-binding module from a fungal cellulase (2010), J. Phys. Chem. B, 114, 1447-1453.
[Bao 2011] Bao, L.; Huang, Q.; Chang, L.; Zhou, J.; Lu, H. Screening and characterization of a cellulase with endocellulase and exocellulase activity from yak rumen metagenome (2011), J. Mol. Catal. B, 73, 104-110.
[Rastogi 2010] Rastogi, G.; Bhalla, A.; Adhikari, A.; Bischoff, K.M.; Hughes, S.R.; Christopher, L.P.; Sani, R.K. Characterization of thermostable cellulases produced by Bacillus and Geobacillus strains (2010), Biores. Technol., 101, 8798-8806.
[Hideno 2011] Hideno, A.; Inoue, H.; Tsukahara, K.; Yano, S.; Fang, X.; Endo, T.; Sawayama, S. Production and characterization of cellulases and hemicellulases by Acremonium cellulolyticus using rice straw subjected to various pretreatments as the carbon source (2011), Enzyme Microb. Technol., 48, 162-168.
[Deka 2011] Deka, D.; Bhargavi, P.; Sharma, A.; Goyal, D.; Jawed, M.; Goyal, A. Enhancement of cellulase activity from a new strain of Bacillus subtilis by medium optimization and analysis with various cellulosic substrates (2011), Enzyme Res., 2011, 151656.
[Graham 2011] Graham, J.E.; Clark, M.E.; Nadler, D.C.; Huffer, S.; Chokhawala, H.A.; Rowland, S.E.; Blanch, H.W.; Clark, D.S.; Robb, F.T. Identification and characterization of a multidomain hyperthermophilic cellulase from an archaeal enrichment (2011), Nat. Commun., 2, 375.
[Batista 2011] Batista, P.R.; Costa, M.G.; Pascutti, P.G.; Bisch, P.M.; de Souza, W. High temperatures enhance cooperative motions between CBM and catalytic domains of a thermostable cellulase: mechanism insights from essential dynamics (2011), Phys. Chem. Chem. Phys., 13, 13709-13720.
[Cockburn 2011] Cockburn, D.; Clarke, A. Modulating the pH-activity profile of cellulase A from Cellulomonas fimi by replacement of surface residues (2011), Protein Eng., 24, 429-437.
[Bauer 1999] Bauer, M.W.; Driskill, L.E.; Callen, W.; Snead, M.A.; Mathur, E.J.; Kelly, R.M. An endoglucanase, EglA, from the hyperthermophilic archaeon Pyrococcus furiosus hydrolyzes beta-1,4 bonds in mixed-linkage (1-->3),(1-->4)-beta-D-glucans and cellulose (1999), J. Bacteriol., 181, 284-290.
[Huang 2005a] Huang, Y.; Krauss, G.; Cottaz, S.; Driguez, H.; Lipps, G. A highly acid-stable and thermostable endo-beta-glucanase from the thermoacidophilic archaeon Sulfolobus solfataricus (2005), Biochem. J., 385, 581-588.
[Wang 2014] Wang, K.; Luo, H.; Bai, Y.; Shi, P.; Huang, H.; Xue, X.; Yao, B. A thermophilic endo-1,4-beta-glucanase from Talaromyces emersonii CBS394.64 with broad substrate specificity and great application potentials (2014), Appl. Microbiol. Biotechnol., 98, 7051-7060.
[Zhang 2012] Zhang, G.; Li, S.; Xue, Y.; Mao, L.; Ma, Y. Effects of salts on activity of halophilic cellulase with glucomannanase activity isolated from alkaliphilic and halophilic Bacillus sp. BG-CS10 (2012), Extremophiles, 16, 35-43.
[Balasubramanian 2014] Balasubramanian, N.; Simoes, N. Bacillus pumilus S124A carboxymethyl cellulase; a thermo stable enzyme with a wide substrate spectrum utility (2014), Int. J. Biol. Macromol., 67, 132-139.
[Zhou 2016] Zhou, Y.; Wang, X.; Wei, W.; Xu, J.; Wang, W.; Xie, Z.; Zhang, Z.; Jiang, H.; Wang, Q.; Wei, C. A novel efficient beta-glucanase from a paddy soil microbial metagenome with versatile activities (2016), Biotechnol. Biofuels, 9, 36.
[Leis 2015] Leis, B.; Heinze, S.; Angelov, A.; Pham, V.T.; Thuermer, A.; Jebbar, M.; Golyshin, P.N.; Streit, W.R.; Daniel, R.; Liebl, W. Functional screening of hydrolytic activities reveals an extremely thermostable cellulase from a deep-sea archaeon (2015), Front. Bioeng. Biotechnol., 3, 95.
[Huy 2016a] Huy, N.D.1; Nguyen, C.L.; Park, H.S.; Loc, N.H.; Choi, M.S.; Kim, D.H.; Seo, J.W.; Park, S.M. Characterization of a novel manganese dependent endoglucanase belongs in GH family 5 from Phanerochaete chrysosporium (2016), J. Biosci. Bioeng., 121, 154-159.
[Kadowaki 2015] Kadowaki, M.A.; Camilo, C.M.; Muniz, A.B.; Polikarpov, I. Functional characterization and low-resolution structure of an endoglucanase Cel45A from the filamentous fungus Neurospora crassa OR74A: thermostable enzyme with high activity toward lichenan and beta-glucan (2015), Mol. Biotechnol., 57, 574-588.
[Xu 2015b] Xu, X.; Li, J.; Zhang, W.; Huang, H.; Shi, P.; Luo, H.; Liu, B.; Zhang, Y., Zhang, Z., Fan, Y.; Yao, B. A neutral thermostable beta-1,4-glucanase from Humicola insolens Y1 with potential for applications in various industries (2015), PLoS One, 10, e0124925.
[Liu 2015] Liu, Y.; Dun, B.; Shi, P.; Ma, R.; Luo, H.; Bai, Y.; Xie, X.; Yao, B. A novel GH7 endo-beta-1,4-glucanase from Neosartorya fischeri P1 with good thermostability, broad substrate specificity and potential application in the brewing industry (2015), PLoS ONE, 10, e0137485.
[Zhao 2012] Zhao, J.; Shi, P.; Li, Z.; Yang, P.; Luo, H., Bai, Y., Wang, Y.; Yao, B. Two neutral thermostable cellulases from Phialophora sp. G5 act synergistically in the hydrolysis of filter paper (2012), Bioresour. Technol., 121, 404-410.
[Kvesitadze 1995] Kvesitadze, E.; Lomitashvili, T.; Khutsishvili, M.; Lamed, R.; Bayer, E. Isolation and properties of a thermostable endoglucanase from a thermophilic mutant strain of Thielavia terrestris (1995), Appl. Biochem. Biotechnol., 50, 137-143 .
[Fusco 2018] Fusco, F.A.; Ronca, R.; Fiorentino, G.; Pedone, E.; Contursi, P.; Bartolucci, S.; Limauro, D. Biochemical characterization of a thermostable endomannanase/endoglucanase from Dictyoglomus turgidum (2018), Extremophiles, 22, 131-140 .
[Lee 2018] Lee, J.P.; Kim, Y.A.; Kim, S.K.; Kim, H. Characterization of a multimodular endo-beta-1,4-glucanase (Cel9K) from Paenibacillus sp. X4 with a potential additive for saccharification (2018), J. Microbiol. Biotechnol., 28, 588-596 .
[Ul Haq 2015] Ul Haq, I.; Muneer, B.; Hussain, Z.; Khan, M.; Afzal, S.; Majeed, S.; Akram, F.; Akmal, S. Thermodynamic and saccharification analysis of cloned GH12 endo-1,4-beta-glucanase from Thermotoga petrophila in a mesophilic host (2015), Protein Pept. Lett., 22, 785-794 .
[Zeng 2018] Zeng, X.; Xue, D. Increasing of activity and thermostability of cold active butanol-tolerant endoglucanase from a marine Rhodococcus sp. under high concentrations of butanol condition (2018), 3 Biotech, 8, 265 .
[Cecchini 2018] Cecchini, D.A.; Pepe, O.; Pennacchio, A.; Fagnano, M.; Faraco, V. Directed evolution of the bacterial endo-beta-1,4-glucanase from Streptomyces sp. G12 towards improved catalysts for lignocellulose conversion (2018), AMB Express, 8, 74 .
[Suleiman 2019] Suleiman, M.; Schroeder, C.; Klippel, B.; Schaefers, C.; Krueger, A.; Antranikian, G. Extremely thermoactive archaeal endoglucanase from a shallow marine hydrothermal vent from Vulcano Island (2019), Appl. Microbiol. Biotechnol., 103, 1267-1274 .
[Nath 2019] Nath, P.; Dhillon, A.; Kumar, K.; Sharma, K.; Jamaldheen, S.B.; Moholkar, V.S.; Goyal, A. Development of bi-functional chimeric enzyme (CtGH1-L1-CtGH5-F194A) from endoglucanase (CtGH5) mutant F194A and ?-1,4-glucosidase (CtGH1) from Clostridium thermocellum with enhanced activity and structural integrity (2019), Biores. Technol., 282, 494-501 .
[Li 2018a] Li, Z.; Pei, X.; Zhang, Z.; Wei, Y.; Song, Y.; Chen, L.; Liu, S.; Zhang, S.H. The unique GH5 cellulase member in the extreme halotolerant fungus Aspergillus glaucus CCHA is an endoglucanase with multiple tolerance to salt, alkali and heat prospects for straw degradation applications (2018), Extremophiles, 22, 675-685 .
[Jensen 2018] Jensen, M.S.; Fredriksen, L.; MacKenzie, A.K.; Pope, P.B.; Leiros, I.; Chylenski, P.; Williamson, A.K.; Christopeit, T.; Ostby, H.; Vaaje-Kolstad, G.; Eijsink, V.G.H. Discovery and characterization of a thermostable two-domain GH6 endoglucanase from a compost metagenome (2018), PLoS ONE, 13, e0197862 .